Atp1a3 mouse PMID:21418141
Organism: Mus musculus
Type: Gene Ontology causal activity model

Activities:
1. activity of Atp1a3 [PMID 21418141]
   occurs in: neuron [PMID 21418141]
   is causally upstream of or within behavior [PMID 21418141]
2. activity of Atp1a3 [PMID 21418141]
   occurs in: neuron [PMID 21418141]
   is causally upstream of or within response to stress [PMID 21418141]
3. P-type sodium:potassium-exchanging transporter activity, enabled by Atp1a3 [PMID 21418141]
   occurs in: neuron [PMID 21418141]
4. activity of Atp1a3 [PMID 21418141]
   is causally upstream of or within memory [PMID 21418141]

Gene products: Atp1a3